Target: COL8A2
Organism: Homo sapiens
Identifier: P25067
Protein name: Collagen alpha-2(VIII) chain

Regulation collected from pathway and interaction resources:
AR (Androgen receptor) regulates transcription of COL8A2 [HTRIdb; PMID 20610535]
Binding partners, no direction known: COL8A1 [HINT, HPRD, SPIKE; PMID 12782141, 2029894, 9705353, 16713569]

Intercellular roles and location: ecm, extracellular, intracellular, ligand, secreted, transmembrane